Organism: Gluconacetobacter diazotrophicus (strain ATCC 49037 / DSM 5601 / CCUG 37298 / CIP 103539 / LMG 7603 / PAl5)

Sub-pathway: N-formimidoyl-L-glutamate from L-histidine
Step 1 of 3: Histidine ammonia-lyase, gene hutH (GDI0550), UniProt A9H863, EC 4.3.1.3
  L-histidine = trans-urocanate + NH4(+) [RHEA:21232]
  Location: Cytoplasm
  Evidence for the pathway: by sequence model

Pathway: L-histidine degradation into L-glutamate (amino-acid degradation) in Gluconacetobacter diazotrophicus (strain ATCC 49037 / DSM 5601 / CCUG 37298 / CIP 103539 / LMG 7603 / PAl5).
